Organism: Staphylococcus carnosus subsp. carnosus TM300
Source: RegPrecise 3
Regulator type: RNA regulatory element
Size: 2 genes in 1 operons
Method: comparative genomics reconstruction; positions are relative to the first gene's start codon

Regulated operons:
Operon cysE-cysS
  Element: TGATTACTAAGGATT... at -240 (score 67.6)
  cysE (Sca_0185): Serine acetyltransferase (EC 2.3.1.30)
  cysS (Sca_0186): Cysteinyl-tRNA synthetase (EC 6.1.1.16)

Regulon: T-box(Cys) regulon
Biological process: Amino acid metabolism
Effector: Cys-tRNA
Regulator family: RF00230
Regulog: T-box(Cys) - Staphylococcaceae
